Caption: ZA induces caspase-dependent apoptosis, reverts chemoresistance and stimulats immune response in cancer cells through Ras/Erk1/2 pathway. ZA inhibits Ras, blocks the Ras-dependent Erk 1/2 and Akt pathways, and then reduces the phosphorylation of both Bcl-2 and Bad, activates the caspase-dependent apoptosis pathway to kill cancer cells. In addition, ZA also reduces the activity of hypoxia inducible factor-1 alpha (HIF-1α) through interrupting Ras/Erk1/2, and then suppresses the production of ATP, and decreases the drug efflux transporter P-glycoprotein (P-gp) to induce immunogenic cell death and reverses the tumor-induced immunosuppression. In addition, ZA also inhibits the signal transducer and activator of transcription-3 (STAT3)/ indoleamine 2,3 dioxygenase (IDO) axis via Ras/Erk1/2 pathway
Paper: Various pathways of zoledronic acid against osteoclasts and bone cancer metastasis: a brief review. Lianwei Wang, et al. BMC Cancer. 2020;20:1059. PMC7607850, F3
Pathway figure: ZA induces caspase-dependent apoptosis, reverts chemoresistance and stimulats immune response in cancer cells through Ras/Erk1/2 pathway
